# TRAV26-1
Organism: Homo sapiens
Identifier: A0A087WT03
Protein name: T cell receptor alpha variable 26-1

Regulation collected from pathway and interaction resources:
FOXP3 (Forkhead box protein P3) regulates transcription of TRAV26-1 [HTRIdb; PMID 20554955]

Intercellular roles and location: plasma membrane, receptor